MRPS9 (mitochondrial ribosomal protein S9)
Signalling relations curated in SPIKE. Organism: Homo sapiens.

Interacts with: DDX56 (IP) [PMID 17353931]; RBM4B (Y2H) [PMID 16169070, 17145710]; CCNDBP1 (IP) [PMID 16169070]; HAP1 (IP) [PMID 16169070, 16713569]; CCNK (IP) [PMID 16713569]; NCKIPSD (Y2H) [PMID 16169070]; DDX21 (IP) [PMID 17353931]